cyromazine
Rattus norvegicus, Comparative Toxicogenomics Database, MeSH C028704

Interactions in context:
- [2-amino-3-chloro-1,4-naphthoquinone co-treated with Ziram co-treated with cyromazine co-treated with 2-methyl-4-chlorophenoxy gamma-butyric acid co-treated with pirimicarb co-treated with Thiram] results in increased expression of LEP protein (PMID 29321614)
- [2-amino-3-chloro-1,4-naphthoquinone co-treated with Ziram co-treated with cyromazine co-treated with 2-methyl-4-chlorophenoxy gamma-butyric acid co-treated with pirimicarb co-treated with Thiram] results in decreased expression of LEPR mRNA (PMID 29321614)
- [2-amino-3-chloro-1,4-naphthoquinone co-treated with Ziram co-treated with cyromazine co-treated with 2-methyl-4-chlorophenoxy gamma-butyric acid co-treated with pirimicarb co-treated with Thiram] results in decreased expression of NMB mRNA (PMID 29321614)
- [2-amino-3-chloro-1,4-naphthoquinone co-treated with Ziram co-treated with cyromazine co-treated with 2-methyl-4-chlorophenoxy gamma-butyric acid co-treated with pirimicarb co-treated with Thiram] results in increased expression of NMBR mRNA (PMID 29321614)
- [2-amino-3-chloro-1,4-naphthoquinone co-treated with Ziram co-treated with cyromazine co-treated with 2-methyl-4-chlorophenoxy gamma-butyric acid co-treated with pirimicarb co-treated with Thiram] results in increased expression of NPY1R mRNA (PMID 29321614)
